PRE4 (SGD:S000001946)
Organism: Saccharomyces cerevisiae S288C
Type: Gene Ontology causal activity model

Annotated activities:
- PRE4 acts in proteasome assembly [PMID 17911101]
- PRE4 acts in proteasomal ubiquitin-independent protein catabolic process [PMID 19162040]
- PRE4 acts in proteasome-mediated ubiquitin-dependent protein catabolic process [PMID 11545745]
- PRE4 has no recorded molecular function [GO_REF:0000015]
Other statements:
- PRE4 (located in nucleus) [PMID 26928762]
- PRE4 (located in proteasome storage granule) [PMID 18504300]
- PRE4 (part of proteasome core complex, beta-subunit complex) [PMID 9087403]